parecoxib
Mus musculus, Comparative Toxicogenomics Database, MeSH C409945

Interactions in context:
- CNR1 protein results in increased susceptibility to parecoxib (PMID 23371449)
